(+)-malbrancheamide (cpd38685) in ModelSEED biochemistry

formula C21H23Cl2N3O, charge 0; SMILES CC1(C)c2[nH]c3cc(Cl)c(Cl)cc3c2C[C@@]23CN4CCC[C@]4(C[C@@H]12)C(=O)N3; InChIKey GZGGCZADGIBRHT-DQLDELGASA-N

MetaCyc CPD-25411; ChEBI 145651

Formed in:
- 2 FAD + 2 H+ + 2 Cl- + (+)-premalbrancheamide <=> 2 FADH2 + (+)-malbrancheamide (rxn55233)
- FAD + H+ + Cl- + (+)-malbrancheamide B <=> FADH2 + (+)-malbrancheamide (rxn55238)
- FAD + H+ + Cl- + (+)-isomalbrancheamide B <=> FADH2 + (+)-malbrancheamide (rxn55239)
- O2 + H+ + Cl- + FADH2 + (+)-malbrancheamide B => 2 H2O + FAD + (+)-malbrancheamide (rxn59772)
- O2 + H+ + Cl- + FADH2 + (+)-isomalbrancheamide B => 2 H2O + FAD + (+)-malbrancheamide (rxn60536)